MNXR114670: protoviolaceinate,NADH:O2 oxidoreductase

Reaction: NADH (MNXM10) + H(+) (MNXM1) + O2 (MNXM735438) + protoviolaceinate (MNXM97338) = NAD(+) (MNXM8) + violaceinate (MNXM97621) + H2O (WATER)
Mass and charge balanced.
EC numbers: 1.14.13.224 (violacein synthase)

The same reaction in each source database:
- KEGG R11373 (protoviolaceinate,NADH:O2 oxidoreductase): Protoviolaceinic acid + Oxygen + NADH + H+ <=> Violaceinic acid + NAD+ + H2O
- Rhea 49652: protoviolaceinate + NADH + O2 + H(+) = violaceinate + NAD(+) + H2O
